Glucose (part 8 of 14)
Rattus norvegicus, Comparative Toxicogenomics Database, MeSH D005947

- NFE2L2 mutant form inhibits the reaction [diallyl trisulfide inhibits the reaction [Glucose results in increased apoptotic process]], in Heart, Myocytes, Cardiac, Cells, Cultured (PMID 23453443)
- NS 1619 inhibits the reaction [Glucose results in decreased apoptotic process], in Cerebral Arteries, Muscle, Smooth, Vascular, Cells, Cultured (PMID 21413024)
- [Oxygen co-treated with Glucose deficiency] results in increased apoptotic process, in Hippocampus, Neurons, Cells, Cultured (PMID 24726522)
- [Oxygen deficiency co-treated with Glucose deficiency] results in increased apoptotic process, in Cerebral Cortex, Neurons, Cells, Cultured (PMID 15322300)
- [Oxygen deficiency co-treated with Glucose deficiency] results in increased apoptotic process, in Astrocytes, Cells, Cultured (PMID 23637816)
- Propofol inhibits the reaction [Glucose results in increased apoptotic process], in Myocytes, Cardiac, Cells, Cultured (PMID 24810525)
- Propofol inhibits the reaction [Glucose results in increased apoptotic process], in Heart, Myoblasts, Cell Line (PMID 24810525)
- Quercetin inhibits the reaction [[Dithionite co-treated with Glucose deficiency] results in increased apoptotic process], in Cerebral Cortex, Oligodendroglia, Cells, Cultured (PMID 21803128)
- Quercetin inhibits the reaction [Glucose results in increased apoptotic process], in PC12 Cells (PMID 22524206)
- Ranitidine inhibits the reaction [[Glucose deficiency co-treated with Oxygen deficiency] results in increased apoptotic process], in Cerebral Cortex, Neurons, Cells, Cultured (PMID 15322300)
- Resveratrol inhibits the reaction [Glucose results in increased apoptotic process], in Myocytes, Cardiac, Cells, Cultured (PMID 26054749)
- Resveratrol inhibits the reaction [Glucose results in increased apoptotic process], in PC12 Cells (PMID 25471227)
- sesamin inhibits the reaction [Glucose results in increased apoptotic process], in PC12 Cells (PMID 22524206)
- Sirolimus promotes the reaction [N-(1,3-benzodioxol-5-ylmethyl)-2,6-dichlorobenzamide inhibits the reaction [Glucose results in increased apoptotic process]], in Heart, Myoblasts, Cell Line (PMID 29128638)
- SOX11 protein inhibits the reaction [Glucose results in increased apoptotic process], in Embryo, Mammalian, Myocytes, Cardiac, Cell Line (PMID 32935389)
- STAT3 protein affects the reaction [Propofol inhibits the reaction [Glucose results in increased apoptotic process]], in Heart, Myoblasts, Cell Line (PMID 24810525)
- STIM1 protein affects the reaction [Glucose results in increased apoptotic process], in Embryo, Mammalian, Hippocampus, Neurons, Cells, Cultured (PMID 27234048)
- Tamoxifen inhibits the reaction [Glucose results in decreased apoptotic process], in Cerebral Arteries, Muscle, Smooth, Vascular, Cells, Cultured (PMID 21413024)
- ULK1 protein affects the reaction [Glucose results in increased apoptotic process], in Heart, Myoblasts, Cell Line (PMID 29128638)
- ULK1 protein affects the reaction [N-(1,3-benzodioxol-5-ylmethyl)-2,6-dichlorobenzamide inhibits the reaction [Glucose results in increased apoptotic process]], in Heart, Myoblasts, Cell Line (PMID 29128638)
- zinc protoporphyrin inhibits the reaction [Propofol inhibits the reaction [Glucose results in increased apoptotic process]], in Myocytes, Cardiac, Cells, Cultured (PMID 24810525)
- Glucose results in decreased ATP biosynthetic process, in PC12 Cells, Mitochondria (PMID 31639451)
- LONP1 protein affects the reaction [SRT1720 inhibits the reaction [Glucose results in decreased ATP biosynthetic process]], in PC12 Cells, Mitochondria (PMID 31639451)
- SRT1720 inhibits the reaction [Glucose results in decreased ATP biosynthetic process], in PC12 Cells, Mitochondria (PMID 31639451)
- Glucose results in decreased ATP hydrolysis activity, in PC12 Cells, Mitochondria (PMID 31639451)
- LONP1 protein affects the reaction [SRT1720 inhibits the reaction [Glucose results in decreased ATP hydrolysis activity]], in PC12 Cells, Mitochondria (PMID 31639451)
- SRT1720 inhibits the reaction [Glucose results in decreased ATP hydrolysis activity], in PC12 Cells, Mitochondria (PMID 31639451)
- [Galactose co-treated with Glucose deficiency] promotes the reaction [Isoxazoles affects ATP metabolic process], in Muscle Fibers, Skeletal, Cell Line (PMID 28942197)
- [Galactose co-treated with Glucose deficiency] promotes the reaction [[Isoxazoles affects ATP metabolic process] which results in decreased abundance of Adenosine Triphosphate], in Muscle Fibers, Skeletal, Cell Line (PMID 28942197)
- Chlorogenic Acid inhibits the reaction [[Glucose results in increased autophagosome assembly] which results in increased autophagosome], in Embryo, Mammalian, Myocytes, Cardiac, Cell Line (PMID 34801538)
- [Glucose results in increased autophagosome assembly] which results in increased autophagosome, in Embryo, Mammalian, Myocytes, Cardiac, Cell Line (PMID 34801538)
- Metformin inhibits the reaction [[Glucose results in increased autophagosome assembly] which results in increased autophagosome], in Embryo, Mammalian, Myocytes, Cardiac, Cell Line (PMID 34801538)
- 3-methyladenine inhibits the reaction [N-(1,3-benzodioxol-5-ylmethyl)-2,6-dichlorobenzamide inhibits the reaction [Glucose results in decreased autophagosome assembly]], in Heart, Myoblasts, Cell Line (PMID 29128638)
- Glucose results in decreased autophagosome assembly, in Heart, Myoblasts, Cell Line (PMID 29128638)
- Glucose results in increased autophagosome assembly, in Embryo, Mammalian, Myocytes, Cardiac, Cell Line (PMID 34801538)
- N-(1,3-benzodioxol-5-ylmethyl)-2,6-dichlorobenzamide inhibits the reaction [Glucose results in decreased autophagosome assembly], in Heart, Myoblasts, Cell Line (PMID 29128638)
- Sirolimus promotes the reaction [N-(1,3-benzodioxol-5-ylmethyl)-2,6-dichlorobenzamide inhibits the reaction [Glucose results in decreased autophagosome assembly]], in Heart, Myoblasts, Cell Line (PMID 29128638)
- ULK1 protein affects the reaction [Glucose results in decreased autophagosome assembly], in Heart, Myoblasts, Cell Line (PMID 29128638)
- ULK1 protein affects the reaction [N-(1,3-benzodioxol-5-ylmethyl)-2,6-dichlorobenzamide inhibits the reaction [Glucose results in decreased autophagosome assembly]], in Heart, Myoblasts, Cell Line (PMID 29128638)
- Glucose results in increased autophagy, in Heart, Myoblasts, Cell Line (PMID 28713934)
- [Glucose results in increased autophagy] which results in increased protein lipidation, in Heart, Myoblasts, Cell Line (PMID 28713934)
- argan oil inhibits the reaction [Glucose affects behavioral response to pain] (PMID 29165388)
- Glucose affects behavioral response to pain (PMID 29165388)
- Glucose deficiency inhibits the reaction [Canagliflozin results in increased biomineral tissue development], in Kidney Pelvis (PMID 28916336)
- Glucose deficiency inhibits the reaction [Canagliflozin results in increased biomineral tissue development], in Kidney Medulla (PMID 28916336)
- Glucose deficiency inhibits the reaction [Canagliflozin results in increased biomineral tissue development], in Kidney Cortex (PMID 28916336)
- Glucose results in decreased bone mineralization, in Femur, Bone Marrow, Mesenchymal Stem Cells (PMID 32643284)
- morroniside inhibits the reaction [Glucose results in decreased bone mineralization], in Femur, Bone Marrow, Mesenchymal Stem Cells (PMID 32643284)
- cinnamic acid inhibits the reaction [Glucose affects calcium ion homeostasis], in Heart, Myoblasts, Cell Line (PMID 30144576)
- Glucose affects calcium ion homeostasis, in Heart, Myoblasts, Cell Line (PMID 30144576)
- Metformin inhibits the reaction [Glucose affects calcium ion homeostasis], in Heart, Myoblasts, Cell Line (PMID 30144576)
- 2-(4-methoxyphenyl)ethyl-2-acetamido-2-deoxyglucopyranoside inhibits the reaction [[Oxygen co-treated with Glucose deficiency] results in increased calcium ion import], in Hippocampus, Neurons, Cells, Cultured (PMID 24726522)
- [Oxygen co-treated with Glucose deficiency] results in increased calcium ion import, in Hippocampus, Neurons, Cells, Cultured (PMID 24726522)
- rhodioloside inhibits the reaction [[Oxygen co-treated with Glucose deficiency] results in increased calcium ion import], in Hippocampus, Neurons, Cells, Cultured (PMID 24726522)
- 1,2-bis(2-aminophenoxy)ethane N,N,N',N'-tetraacetic acid acetoxymethyl ester inhibits the reaction [Glucose affects calcium ion transport], in Embryo, Mammalian, Hippocampus, Neurons, Cells, Cultured (PMID 27234048)
- Glucose affects calcium ion transport, in Embryo, Mammalian, Hippocampus, Neurons, Cells, Cultured (PMID 27234048)
- STIM1 protein affects the reaction [Glucose affects calcium ion transport], in Embryo, Mammalian, Hippocampus, Neurons, Cells, Cultured (PMID 27234048)
- 2,3-dioxo-6-nitro-7-sulfamoylbenzo(f)quinoxaline inhibits the reaction [[Oxygen deficiency co-treated with Glucose deficiency] results in increased calcium-mediated signaling], in Oligodendroglia (PMID 15128855)
- [Glucose deficiency co-treated with Oxygen deficiency] results in increased calcium-mediated signaling, in Oligodendroglia (PMID 15128855)
- Topiramate inhibits the reaction [[Oxygen deficiency co-treated with Glucose deficiency] results in increased calcium-mediated signaling], in Oligodendroglia (PMID 15128855)
- [[[[Chloroquine results in increased calcium-mediated signaling using intracellular calcium source] which results in increased abundance of Calcium] which affects the localization of SLC2A4 protein] which results in increased glucose import across plasma membrane] which results in increased uptake of Glucose, in Muscle Cells, Cell Line (PMID 27160165)
- [Cisplatin affects carbohydrate metabolic process] which results in increased abundance of Glucose, in Serum (PMID 39182635)
- [Carticaine affects carbohydrate transport] which results in decreased secretion of Glucose, in Schwann Cells, Cell Line, Transformed, Extracellular Fluid (PMID 39580065)
- [Lidocaine affects carbohydrate transport] which results in decreased secretion of Glucose, in Schwann Cells, Cell Line, Transformed, Extracellular Fluid (PMID 39580065)
- [lipopolysaccharide, E coli O55-B5 affects carbohydrate transport] which results in increased uptake of Glucose, in Hippocampus (PMID 38006911)
- Diosgenin inhibits the reaction [Glucose results in increased cardiac muscle cell apoptotic process], in Myocytes, Cardiac (PMID 28106847)
- Glucose results in increased cardiac muscle cell apoptotic process, in Myocytes, Cardiac (PMID 28106847)
- Metformin inhibits the reaction [Glucose results in increased cardiac muscle cell apoptotic process], in Myocytes, Cardiac (PMID 28106847)
- [morroniside co-treated with Diosgenin] inhibits the reaction [Glucose results in increased cardiac muscle cell apoptotic process], in Myocytes, Cardiac (PMID 28106847)
- morroniside inhibits the reaction [Glucose results in increased cardiac muscle cell apoptotic process], in Myocytes, Cardiac (PMID 28106847)
- Diosgenin inhibits the reaction [Glucose results in decreased cardiac muscle cell proliferation], in Myocytes, Cardiac (PMID 28106847)
- Glucose results in decreased cardiac muscle cell proliferation, in Myocytes, Cardiac (PMID 28106847)
- Metformin inhibits the reaction [Glucose results in decreased cardiac muscle cell proliferation], in Myocytes, Cardiac (PMID 28106847)
- [morroniside co-treated with Diosgenin] inhibits the reaction [Glucose results in decreased cardiac muscle cell proliferation], in Myocytes, Cardiac (PMID 28106847)
- morroniside inhibits the reaction [Glucose results in decreased cardiac muscle cell proliferation], in Myocytes, Cardiac (PMID 28106847)
- Glucose affects cell cycle, in Epithelium (PMID 12566067)
- [1-Methyl-4-phenylpyridinium co-treated with Glucose deficiency] results in increased cell death, in PC12 Cells (PMID 15659124)
- 2-(2-amino-3-methoxyphenyl)-4H-1-benzopyran-4-one inhibits the reaction [NP00111 inhibits the reaction [[Oxygen deficiency co-treated with Glucose deficiency] results in increased cell death]], in Hippocampus (PMID 18471812)
- 2,3-dioxo-6-nitro-7-sulfamoylbenzo(f)quinoxaline inhibits the reaction [[Oxygen deficiency co-treated with Glucose deficiency] results in increased cell death], in Oligodendroglia (PMID 15128855)
- 2-(6-((3,4-dihydro-2H-chromen-2-ylmethyl)amino)hexyl)tetrahydro-1H-pyrrolo(1,2-c)imidazole-1,3(2H)-dione inhibits the reaction [[Oxygen deficiency co-treated with Glucose deficiency] results in increased cell death], in Hippocampus, Cells, Cultured (PMID 22029386)
- 2-chloro-5-nitrobenzanilide inhibits the reaction [NP00111 inhibits the reaction [[Oxygen deficiency co-treated with Glucose deficiency] results in increased cell death]], in Hippocampus (PMID 18471812)
- 2-chloro-5-nitrobenzanilide inhibits the reaction [Rosiglitazone inhibits the reaction [[Oxygen deficiency co-treated with Glucose deficiency] results in increased cell death]], in Hippocampus (PMID 18471812)
- cinnamic acid inhibits the reaction [Glucose results in increased cell death], in Heart, Myoblasts, Cell Line (PMID 30144576)
- Desflurane inhibits the reaction [Glucose deficiency results in increased cell death], in Brain, Neurons, Cells, Cultured (PMID 12826966)
- Dizocilpine Maleate inhibits the reaction [[Oxygen deficiency co-treated with Glucose deficiency] results in increased cell death], in Hippocampus (PMID 11753020)
- Galactose promotes the reaction [Glucose deficiency inhibits the reaction [Paraquat results in increased cell death]], in Dopaminergic Neurons, Cell Line, Transformed (PMID 27324791)
- [[Glucose deficiency co-treated with Galactose] results in increased susceptibility to 1-Methyl-4-phenyl-1,2,3,6-tetrahydropyridine metabolite] which results in increased cell death, in Dopaminergic Neurons, Cell Line, Transformed (PMID 27324791)
- [Glucose deficiency co-treated with Oxygen deficiency] results in increased cell death, in Oligodendroglia (PMID 15128855)
- Glucose deficiency inhibits the reaction [Paraquat results in increased cell death], in Dopaminergic Neurons, Cell Line, Transformed (PMID 27324791)
- Glucose deficiency results in increased cell death, in Brain, Neurons, Cells, Cultured (PMID 12826966)
- [Glucose deficiency results in increased susceptibility to 1-Methyl-4-phenyl-1,2,3,6-tetrahydropyridine metabolite] which results in increased cell death, in Dopaminergic Neurons, Cell Line, Transformed (PMID 27324791)
- Glucose inhibits the reaction [[1-Methyl-4-phenylpyridinium co-treated with Glucose deficiency] results in increased cell death], in PC12 Cells (PMID 15659124)
- Glucose results in increased cell death, in Heart, Myoblasts, Cell Line (PMID 30144576)
- Isoflurane inhibits the reaction [[Oxygen deficiency co-treated with Glucose deficiency] results in increased cell death], in Hippocampus (PMID 11753020)
- Melatonin inhibits the reaction [[1-Methyl-4-phenylpyridinium co-treated with Glucose deficiency] results in increased cell death], in PC12 Cells (PMID 15659124)
- Metformin inhibits the reaction [Glucose results in increased cell death], in Heart, Myoblasts, Cell Line (PMID 30144576)
- NP00111 inhibits the reaction [[Oxygen deficiency co-treated with Glucose deficiency] results in increased cell death], in Hippocampus (PMID 18471812)
- [Oxygen deficiency co-treated with Glucose deficiency] results in increased cell death, in Hippocampus (PMID 11753020, 18471812)
- [Oxygen deficiency co-treated with Glucose deficiency] results in increased cell death, in PC12 Cells (PMID 11779573)
- [Oxygen deficiency co-treated with Glucose deficiency] results in increased cell death, in Astrocytes, Cells, Cultured (PMID 12614479)
- [Oxygen deficiency co-treated with Glucose deficiency] results in increased cell death, in Hippocampus, Cells, Cultured (PMID 22029386)
- rasagiline inhibits the reaction [[Oxygen deficiency co-treated with Glucose deficiency] results in increased cell death], in PC12 Cells (PMID 11779573)
- repinotan hydrochloride inhibits the reaction [[Oxygen deficiency co-treated with Glucose deficiency] results in increased cell death], in Hippocampus, Cells, Cultured (PMID 22029386)
- Rosiglitazone inhibits the reaction [[Oxygen deficiency co-treated with Glucose deficiency] results in increased cell death], in Hippocampus (PMID 18471812)
- Selegiline inhibits the reaction [[Oxygen deficiency co-treated with Glucose deficiency] results in increased cell death], in PC12 Cells (PMID 11779573)
- Selegiline metabolite inhibits the reaction [Selegiline inhibits the reaction [[Oxygen deficiency co-treated with Glucose deficiency] results in increased cell death]], in PC12 Cells (PMID 11779573)
- Selegiline metabolite promotes the reaction [[Oxygen deficiency co-treated with Glucose deficiency] results in increased cell death], in PC12 Cells (PMID 11779573)
- Sevoflurane inhibits the reaction [Glucose deficiency results in increased cell death], in Brain, Neurons, Cells, Cultured (PMID 12826966)
- Topiramate inhibits the reaction [[Oxygen deficiency co-treated with Glucose deficiency] results in increased cell death], in Oligodendroglia (PMID 15128855)
- cinnamic acid inhibits the reaction [Glucose results in decreased cell growth], in Heart, Myoblasts, Cell Line (PMID 30144576)
- Glucose results in decreased cell growth, in Heart, Myoblasts, Cell Line (PMID 30144576)
- Metformin inhibits the reaction [Glucose results in decreased cell growth], in Heart, Myoblasts, Cell Line (PMID 30144576)
- 2-(4-methoxyphenyl)ethyl-2-acetamido-2-deoxyglucopyranoside inhibits the reaction [[Oxygen co-treated with Glucose deficiency] results in decreased cell population proliferation], in Hippocampus, Neurons, Cells, Cultured (PMID 24726522)
- 3-methyladenine inhibits the reaction [N-(1,3-benzodioxol-5-ylmethyl)-2,6-dichlorobenzamide inhibits the reaction [Glucose results in decreased cell population proliferation]], in Heart, Myoblasts, Cell Line (PMID 29128638)
- Artesunate inhibits the reaction [Glucose results in increased cell population proliferation], in Mesangial Cells, Cell Line (PMID 30031708)
- bafilomycin A1 inhibits the reaction [N-(1,3-benzodioxol-5-ylmethyl)-2,6-dichlorobenzamide inhibits the reaction [Glucose results in decreased cell population proliferation]], in Heart, Myoblasts, Cell Line (PMID 29128638)
- ethyl 6-(N-(2-chloro-4-fluorophenyl)sulfamoyl)cyclohex-1-ene-1-carboxylate inhibits the reaction [Glucose results in increased cell population proliferation], in Mesangial Cells, Cell Line (PMID 30031708)
- Glucose deficiency inhibits the reaction [Canagliflozin results in increased cell population proliferation], in Adrenal Glands (PMID 28916336)
- Glucose deficiency inhibits the reaction [Canagliflozin results in increased cell population proliferation], in Kidney (PMID 28916336)
- Glucose results in decreased cell population proliferation, in Retinal Vessels, Endothelial Cells, Cell Line (PMID 19146853)
- Glucose results in decreased cell population proliferation, in Hepatocytes, Cells, Cultured (PMID 23192364)
- Glucose results in decreased cell population proliferation, in Heart, Myoblasts, Cell Line (PMID 24399619, 29128638)
- Glucose results in decreased cell population proliferation, in Mesangial Cells, Cell Line (PMID 38483099)
- Glucose results in increased cell population proliferation, in Peritoneum, Fibroblasts, Cells, Cultured (PMID 10406546)
- Glucose results in increased cell population proliferation, in Heart, Fibroblasts, Cells, Cultured (PMID 25559857)
- Glucose results in increased cell population proliferation, in Kidney Tubules, Proximal, Cell Line (PMID 25162824)
- Glucose results in increased cell population proliferation, in Ganglia, Spinal, Cells, Cultured (PMID 20711301)
- Glucose results in increased cell population proliferation, in Cell Line (PMID 29031534)
- Glucose results in increased cell population proliferation, in Mesangial Cells, Cell Line (PMID 30031708)
- Glycyrrhizic Acid inhibits the reaction [Glucose results in increased cell population proliferation], in Kidney Tubules, Proximal, Cell Line (PMID 25162824)
- Heparin inhibits the reaction [Glucose results in increased cell population proliferation], in Peritoneum, Fibroblasts, Cells, Cultured (PMID 10406546)
- KU-32 compound inhibits the reaction [Glucose results in increased cell population proliferation], in Ganglia, Spinal, Cells, Cultured (PMID 20711301)
- LEP protein mutant form inhibits the reaction [Glucose results in decreased cell population proliferation], in Heart, Myoblasts, Cell Line (PMID 24399619)
- N-(1,3-benzodioxol-5-ylmethyl)-2,6-dichlorobenzamide inhibits the reaction [Glucose results in decreased cell population proliferation], in Heart, Myoblasts, Cell Line (PMID 29128638)
- N-(2-(4-bromocinnamylamino)ethyl)-5-isoquinolinesulfonamide inhibits the reaction [2-(4-methoxyphenyl)ethyl-2-acetamido-2-deoxyglucopyranoside inhibits the reaction [[Oxygen co-treated with Glucose deficiency] results in decreased cell population proliferation]], in Hippocampus, Neurons, Cells, Cultured (PMID 24726522)
- naringenin inhibits the reaction [Glucose results in decreased cell population proliferation], in Hepatocytes, Cells, Cultured (PMID 23192364)
- naringin inhibits the reaction [Glucose results in decreased cell population proliferation], in Heart, Myoblasts, Cell Line (PMID 24399619)
- [Oxygen co-treated with Glucose deficiency] results in decreased cell population proliferation, in Hippocampus, Neurons, Cells, Cultured (PMID 24726522)
- [Oxygen deficiency co-treated with Glucose deficiency co-treated with Oxygen] results in decreased cell population proliferation, in PC12 Cells (PMID 23421680)
- prolinedithiocarbamate inhibits the reaction [Glucose results in increased cell population proliferation], in Mesangial Cells, Cell Line (PMID 30031708)
- Resveratrol inhibits the reaction [[Oxygen deficiency co-treated with Glucose deficiency co-treated with Oxygen] results in decreased cell population proliferation], in PC12 Cells (PMID 23421680)
- rhodioloside inhibits the reaction [Glucose results in increased cell population proliferation], in Cell Line (PMID 29031534)
- Simvastatin inhibits the reaction [Glucose results in increased cell population proliferation], in Muscle, Smooth, Vascular, Cell Line (PMID 18804536)
- Sirolimus promotes the reaction [N-(1,3-benzodioxol-5-ylmethyl)-2,6-dichlorobenzamide inhibits the reaction [Glucose results in decreased cell population proliferation]], in Heart, Myoblasts, Cell Line (PMID 29128638)
- TXNIP protein affects the reaction [Glucose results in increased cell population proliferation], in Cell Line (PMID 29031534)
- ULK1 protein affects the reaction [Glucose results in decreased cell population proliferation], in Heart, Myoblasts, Cell Line (PMID 29128638)
- ULK1 protein affects the reaction [N-(1,3-benzodioxol-5-ylmethyl)-2,6-dichlorobenzamide inhibits the reaction [Glucose results in decreased cell population proliferation]], in Heart, Myoblasts, Cell Line (PMID 29128638)
- Glucose affects cellular iron ion homeostasis, in Mesangial Cells, Cell Line (PMID 38483099)
- [Glucose affects cellular iron ion homeostasis] which results in increased abundance of Iron, in Mesangial Cells, Cell Line (PMID 38483099)
- 2-(2-amino-3-methoxyphenyl)-4H-1-benzopyran-4-one inhibits the reaction [Glucose results in increased cellular metabolic process], in Mesangial Cells, Cells, Cultured (PMID 31838053)
- 4-benzyl-2-methyl-1,2,4-thiadiazolidine-3,5-dione inhibits the reaction [gastrodin inhibits the reaction [Glucose results in decreased cellular metabolic process]], in Myocytes, Cardiac, Cell Line (PMID 33764184)
- Chloroquine inhibits the reaction [Resveratrol inhibits the reaction [Glucose results in decreased cellular metabolic process]], in Heart, Myoblasts, Cell Line (PMID 28713934)
- diphenyleneiodonium inhibits the reaction [Glucose results in increased cellular metabolic process], in Mesangial Cells, Cells, Cultured (PMID 31838053)
- diphenyliodonium inhibits the reaction [Glucose results in increased cellular metabolic process], in Mesangial Cells, Cells, Cultured (PMID 31838053)
- farrerol inhibits the reaction [Glucose results in increased cellular metabolic process], in Mesangial Cells, Cells, Cultured (PMID 31838053)
- gastrodin inhibits the reaction [Glucose results in decreased cellular metabolic process], in Myocytes, Cardiac, Cell Line (PMID 33764184)
- Glucose results in decreased cellular metabolic process, in Kidney Tubules, Epithelial Cells, Cell Line (PMID 31063766)
- Glucose results in decreased cellular metabolic process, in Heart, Myoblasts, Cell Line (PMID 28713934)
- Glucose results in decreased cellular metabolic process, in Embryo, Mammalian, Myocytes, Cardiac, Cell Line (PMID 32935389)
- Glucose results in decreased cellular metabolic process, in Myocytes, Cardiac, Cell Line (PMID 33764184)
- Glucose results in decreased cellular metabolic process, in Kidney, Epithelial Cells, Cell Line (PMID 38444079)
- Glucose results in increased cellular metabolic process, in Mesangial Cells, Cells, Cultured (PMID 31838053)
- HET0016 inhibits the reaction [naringenin inhibits the reaction [Glucose results in decreased cellular metabolic process]], in Kidney Tubules, Epithelial Cells, Cell Line (PMID 31063766)
- LY2109761 inhibits the reaction [Glucose results in increased cellular metabolic process], in Mesangial Cells, Cells, Cultured (PMID 31838053)
- naringenin inhibits the reaction [Glucose results in decreased cellular metabolic process], in Kidney Tubules, Epithelial Cells, Cell Line (PMID 31063766)
- NFE2L2 protein affects the reaction [gastrodin inhibits the reaction [Glucose results in decreased cellular metabolic process]], in Myocytes, Cardiac, Cell Line (PMID 33764184)
- NOX4 protein inhibits the reaction [diphenyliodonium inhibits the reaction [Glucose results in increased cellular metabolic process]], in Mesangial Cells, Cells, Cultured (PMID 31838053)
- NOX4 protein inhibits the reaction [farrerol inhibits the reaction [Glucose results in increased cellular metabolic process]], in Mesangial Cells, Cells, Cultured (PMID 31838053)
- [Oxygen deficiency co-treated with Glucose deficiency] results in decreased cellular metabolic process, in Heart, Myoblasts, Cell Line (PMID 36806343)
- qishen yiqi inhibits the reaction [[Oxygen deficiency co-treated with Glucose deficiency] results in decreased cellular metabolic process], in Heart, Myoblasts, Cell Line (PMID 36806343)
- Resveratrol inhibits the reaction [Glucose results in decreased cellular metabolic process], in Heart, Myoblasts, Cell Line (PMID 28713934)
- SOX11 protein inhibits the reaction [Glucose results in decreased cellular metabolic process], in Embryo, Mammalian, Myocytes, Cardiac, Cell Line (PMID 32935389)
- Berberine inhibits the reaction [Glucose results in decreased cellular oxygen homeostasis], in Kidney, Cell Line (PMID 39127087)
- Glucose results in decreased cellular oxygen homeostasis, in Kidney, Cell Line (PMID 39127087)
- SRT1720 inhibits the reaction [Glucose results in decreased cellular oxygen homeostasis], in Kidney, Cell Line (PMID 39127087)
- Clomipramine affects the reaction [[Glucose co-treated with malic acid] results in increased cellular respiration], in Hepatocytes, Cells, Cultured (PMID 37217012)
- [Glucose co-treated with Clomipramine] results in decreased cellular respiration, in Liver (PMID 37217012)
- [Glucose co-treated with malic acid] results in increased cellular respiration, in Hepatocytes, Cells, Cultured (PMID 37217012)
- Glucose results in decreased cellular respiration, in PC12 Cells, Mitochondria (PMID 31639451)
- LONP1 protein affects the reaction [SRT1720 inhibits the reaction [Glucose results in decreased cellular respiration]], in PC12 Cells, Mitochondria (PMID 31639451)
- SRT1720 inhibits the reaction [Glucose results in decreased cellular respiration], in PC12 Cells, Mitochondria (PMID 31639451)
- UCP1 protein inhibits the reaction [Glucose results in increased cellular response to DNA damage stimulus], in Aorta, Endothelial Cells (PMID 14523042)
- Glucose results in increased cellular senescence, in Epithelium (PMID 12566067)
- Glucose results in increased cysteine-type endopeptidase activity, in Embryo, Mammalian, Myocytes, Cardiac, Cell Line (PMID 32935389)
- SOX11 protein inhibits the reaction [Glucose results in increased cysteine-type endopeptidase activity], in Embryo, Mammalian, Myocytes, Cardiac, Cell Line (PMID 32935389)
- Glucose results in decreased cytochrome-c oxidase activity, in PC12 Cells, Mitochondria (PMID 31639451)
- LONP1 protein affects the reaction [SRT1720 inhibits the reaction [Glucose results in decreased cytochrome-c oxidase activity]], in PC12 Cells, Mitochondria (PMID 31639451)
- SRT1720 inhibits the reaction [Glucose results in decreased cytochrome-c oxidase activity], in PC12 Cells, Mitochondria (PMID 31639451)
- Dietary Fats inhibits the reaction [Glucose results in increased detection of glucose], in Hypothalamus (PMID 29374061)
- Glucose results in increased detection of glucose, in Hypothalamus (PMID 29374061)
- LDHA protein affects the reaction [Glucose results in increased detection of glucose], in Hypothalamus (PMID 29374061)
- LDHA protein affects the reaction [LEP protein inhibits the reaction [Dietary Fats inhibits the reaction [Glucose results in increased detection of glucose]]], in Hypothalamus (PMID 29374061)
- LEP protein inhibits the reaction [Dietary Fats inhibits the reaction [Glucose results in increased detection of glucose]], in Hypothalamus (PMID 29374061)
- 4-benzyl-2-methyl-1,2,4-thiadiazolidine-3,5-dione inhibits the reaction [gastrodin inhibits the reaction [[Glucose results in increased detection of oxidative stress] which results in decreased activity of CAT protein]], in Myocytes, Cardiac, Cell Line (PMID 33764184)
